poly[(R)-3-hydroxyalkanoate] polymerase subunit PhaC
KEGG ortholog K03821
Symbol: phaC, phbC
EC: 2.3.1.304

Reactions catalysed:
* n (R)-3-Hydroxybutanoyl-CoA <=> Poly-beta-hydroxybutyrate + n CoA (R04254)

Pathways:
* Butanoate metabolism (map00650)
* Metabolic pathways (map01100)

Functional classification:
* Enzymes > 2. Transferases > 2.3  Acyltransferases > 2.3.1  Transferring groups other than aminoacyl groups > 2.3.1.304  poly[(R)-3-hydroxyalkanoate] polymerase

Genes in model organisms:
* Pseudomonas aeruginosa PAO1: phaC1, phaC2
* Synechocystis sp. PCC 6803: phbC

Cross-references:
* COG: COG3243

References:
* Hein S et al. Synechocystis sp. PCC6803 possesses a two-component polyhydroxyalkanoic acid synthase similar to that of anoxygenic purple sulfur bacteria. Arch Microbiol 170:162-70 (1998) PMID:9683655
